MNXR193748: reaction in the MetaNetX namespace

Reaction: dTDP-beta-L-rhamnose + alpha-L-FucNAc-(1->3)-alpha-L-FucNAc-(1->3)-alpha-D-GlcNAc-PP-Und = alpha-L-Rha-(1->3)-alpha-L-FucNAc-(1->3)-alpha-L-FucNAc-(1->3)-alpha-D-GlcNAc-PP-Und + dTDP + H(+)
Mass and charge balanced.
EC numbers: 2.4.1

The same reaction in each source database:
- MetaCyc RXN-22226: dTDP-beta-L-rhamnose + alpha-L-FucNAc-(1->3)-alpha-L-FucNAc-(1->3)-alpha-D-GlcNAc-PP-Und => dTDP + alpha-L-Rha-(1->3)-alpha-L-FucNAc-(1->3)-alpha-L-FucNAc-(1->3)-alpha-D-GlcNAc-PP-Und + H+
